Congenital Bile Acid Synthesis Defect Type III (SMP0000318, PW000193)

Organism: Homo sapiens
Category: Metabolite Pathway / Disease

Summary:
Congenital Bile Acid Synthesis Defect Type III (CBASIII) is caused by a defect in 25-hydroxycholesterol 7-alpha-hydroxylase, which plays a role in synthesis of bile acids. The synthesis of primary bile acids from cholesterol occurs via two pathways: the classic neutral pathway involving cholesterol 7-alpha-hydroxylase (CYP7A1), and the acidic pathway involving a distinct microsomal oxysterol 7-alpha-hydroxylase (CYP7B1). CBASIII is characterized by accumulation of bile acids in the urine. Symptoms include severe cholestasis, cirrhosis, and liver failure.

Reactions:
1. Transport: CE(22:2(13Z,16Z)) [Extracellular Space] => CE(22:2(13Z,16Z))
2. Water + CE(22:2(13Z,16Z)) => Palmitic acid + Cholesterol; enzyme: Lysosomal acid lipase/cholesteryl ester hydrolase (LIPA); EC 3.1.1.13
3. Transport: Cholesterol [Extracellular Space] => Cholesterol
4. Oxygen + Cholesterol + NADPH => Water + NADP + 7a-Hydroxycholesterol; enzyme: Cholesterol 7-alpha-monooxygenase (CYP7A1); EC 1.14.13.17
5. 7a-Hydroxycholesterol + NAD => NADH + 7a-Hydroxy-cholestene-3-one; enzyme: 3 beta-hydroxysteroid dehydrogenase type 7 (HSD3B7)
6. Oxygen + NADPH + 7a-Hydroxy-cholestene-3-one => Water + 7a,12a-Dihydroxy-cholestene-3-one + NADP; enzyme: 7-alpha-hydroxycholest-4-en-3-one 12-alpha-hydroxylase (CYP8B1); EC 1.14.13.95
7. 7a,12a-Dihydroxy-cholestene-3-one + NADPH => NADP + 7a,12a-Dihydroxy-5b-cholestan-3-one; enzyme: 3-oxo-5-beta-steroid 4-dehydrogenase (AKR1D1); EC 1.3.1.3
8. NADP + 7a,12a-Dihydroxy-5b-cholestan-3-one => NADPH + 5-b-Cholestane-3a ,7a ,12a-triol; enzyme: Aldo-keto reductase family 1 member C4 (AKR1C4)
9. 3 Oxygen + 3 NADPH + 5-b-Cholestane-3a ,7a ,12a-triol => 4 Water + 3 NADP + 27-Deoxy-5b-cyprinol; enzyme: Sterol 26-hydroxylase, mitochondrial (CYP27A1); EC 1.14.13.15
10. 3 Oxygen + 3 NADPH + 27-Deoxy-5b-cyprinol => 4 Water + 3 NADP + 3a,7a,12a-Trihydroxy-5b-cholestan-26-al; enzyme: Sterol 26-hydroxylase, mitochondrial (CYP27A1); EC 1.14.13.15
11. 3a,7a,12a-Trihydroxy-5b-cholestan-26-al => 3α,7α,12α-Trihydroxy-5β-cholestanoic acid; enzyme: Sterol 26-hydroxylase, mitochondrial (CYP27A1); EC 1.14.13.15
12. Coenzyme A + 3α,7α,12α-Trihydroxy-5β-cholestanoic acid + Adenosine triphosphate => Adenosine diphosphate + 3a,7a,12a-Trihydroxy-5b-24-oxocholestanoyl-CoA + Pyrophosphate; enzyme: Bile acyl-CoA synthetase (SLC27A5); EC 6.2.1.7
13. 3a,7a,12a-Trihydroxy-5b-24-oxocholestanoyl-CoA => 3a,7a,12a-Trihydroxy-5b-24-oxocholestanoyl-CoA (the change is not specified); enzyme: Alpha-methylacyl-CoA racemase (AMACR); EC 5.1.99.4; in Peroxisome
14. 3a,7a,12a-Trihydroxy-5b-24-oxocholestanoyl-CoA + Acceptor + Water => Reduced acceptor + 3a,7a,12a-Trihydroxy-5b-cholest-24-enoyl-CoA; enzyme: Peroxisomal acyl-coenzyme A oxidase 2 (ACOX2); EC 1.17.99.3; in Peroxisome
15. Water + 3a,7a,12a-Trihydroxy-5b-cholest-24-enoyl-CoA => 3a,7a,12a,24-Tetrahydroxy-5b-cholestanoyl-CoA; enzyme: Peroxisomal multifunctional enzyme type 2 (HSD17B4); in Peroxisome
16. NAD + 3a,7a,12a,24-Tetrahydroxy-5b-cholestanoyl-CoA => 3a,7a,12a-Trihydroxy-5b-24-oxocholestanoyl-CoA + NADH; enzyme: Peroxisomal multifunctional enzyme type 2 (HSD17B4); in Peroxisome
17. 3a,7a,12a-Trihydroxy-5b-24-oxocholestanoyl-CoA + Coenzyme A => Propionyl-CoA + Choloyl-CoA; enzyme: Non-specific lipid-transfer protein (SCP2); EC 2.3.1.176; in Peroxisome
18. Choloyl-CoA + Glycine => Coenzyme A + Glycocholic acid; enzyme: Bile acid-CoA:amino acid N-acyltransferase (BAAT)
19. Taurine + Choloyl-CoA => Taurocholic acid + Coenzyme A; enzyme: Bile acid-CoA:amino acid N-acyltransferase (BAAT); in Cytoplasm
20. 27-Deoxy-5b-cyprinol => 5b-Cyprinol sulfate
21. 3 Oxygen + Cholesterol + 3 NADPH => 4 Water + 3 NADP + 27-Hydroxycholesterol; enzyme: 25-hydroxycholesterol 7-alpha-hydroxylase (CYP7B1); EC 1.14.13.100
22. Oxygen + NADPH + 27-Hydroxycholesterol => Water + NADP + 7-a,27-Dihydroxycholesterol; enzyme: 25-hydroxycholesterol 7-alpha-hydroxylase (CYP7B1); EC 1.14.13.100
23. 7-a,27-Dihydroxycholesterol + NADP => 7 α,26-Dihydroxy-4-cholesten-3-one + NADPH; enzyme: 3 beta-hydroxysteroid dehydrogenase type 7 (HSD3B7); in Endoplasmic Reticulum
24. Oxygen + NADPH + 27-Hydroxycholesterol => Water + NADP + 7-a,27-Dihydroxycholesterol; enzyme: Cholesterol 7-alpha-monooxygenase (CYP7A1); EC 1.14.13.17
25. 3 Oxygen + 3 NADPH + 27-Hydroxycholesterol => 4 Water + 3 NADP + 3 β-Hydroxy-5-cholestenoate; enzyme: Sterol 26-hydroxylase, mitochondrial (CYP27A1); EC 1.14.13.15
26. Oxygen + 3 β-Hydroxy-5-cholestenoate + NADPH => Water + 3β,7α-Dihydroxy-5-cholestenoate + NADP; enzyme: 25-hydroxycholesterol 7-alpha-hydroxylase (CYP7B1); EC 1.14.13.100
27. 3β,7α-Dihydroxy-5-cholestenoate + NAD => NADH + 7α-Hydroxy-3-oxo-4-cholestenoate; enzyme: 3 beta-hydroxysteroid dehydrogenase type 7 (HSD3B7)
28. Oxygen + Cholesterol + AH2 => Water + 25-Hydroxycholesterol + A; enzyme: Cholesterol 25-hydroxylase (CH25H); EC 1.14.99.38; in Endoplasmic Reticulum
29. Oxygen + NADPH + 25-Hydroxycholesterol => Water + NADP + 7-a,25-Dihydroxycholesterol; enzyme: 25-hydroxycholesterol 7-alpha-hydroxylase (CYP7B1); EC 1.14.13.100
30. Oxygen + Cholesterol + NADPH => Water + 24-Hydroxycholesterol + NADP; enzyme: Cholesterol 24-hydroxylase (CYP46A1); EC 1.14.13.98
31. 24-Hydroxycholesterol + Oxygen + NADPH => Water + NADP + (24R)-Cholest-5-ene-3-β,7-α,24-triol; enzyme: 24-hydroxycholesterol 7-alpha-hydroxylase (CYP39A1); EC 1.14.13.99
32. 7a-Hydroxy-5b-cholestan-3-one + NAD => 3a,7a-Dihydroxy-5b-cholestane + NADP; enzyme: Aldo-keto reductase family 1 member C4 (AKR1C4); in Cytosol
33. 3 Oxygen + 3 NADPH + 3a,7a-Dihydroxy-5b-cholestane => 3 Water + 3 NADP + 3 α,7 α,26-Trihydroxy-5β-cholestane; enzyme: Sterol 26-hydroxylase, mitochondrial (CYP27A1); EC 1.14.13.15
34. 3 α,7 α,26-Trihydroxy-5β-cholestane => 3a,7a-Dihydroxy-5b-cholestan-26-al; enzyme: Sterol 26-hydroxylase, mitochondrial (CYP27A1); EC 1.14.13.15
35. 3a,7a-Dihydroxy-5b-cholestan-26-al => 3α,7α-Dihydroxycoprostanic acid; enzyme: Sterol 26-hydroxylase, mitochondrial (CYP27A1); EC 1.14.13.15
36. Coenzyme A + 3α,7α-Dihydroxycoprostanic acid + Adenosine triphosphate => 3'-AMP + 3a,7a-Dihydroxy-5b-cholestanoyl-CoA + Pyrophosphate; enzyme: Bile acyl-CoA synthetase (SLC27A5); EC 6.2.1.7
37. 3a,7a-Dihydroxy-5b-cholestanoyl-CoA => 3a,7a-Dihydroxy-5b-cholestanoyl-CoA (the change is not specified); enzyme: Alpha-methylacyl-CoA racemase (AMACR); EC 5.1.99.4; in Peroxisome
38. 3a,7a-Dihydroxy-5b-cholestanoyl-CoA + Water => 3a,7a-Dihydroxy-5b-cholest-24-enoyl-CoA; enzyme: Peroxisomal acyl-coenzyme A oxidase 2 (ACOX2); EC 1.17.99.3; in Peroxisome
39. Water + 3a,7a-Dihydroxy-5b-cholest-24-enoyl-CoA => 3 α,7 α,24-Trihydroxy-5β-cholestanoyl-CoA; enzyme: Peroxisomal multifunctional enzyme type 2 (HSD17B4); in Peroxisome
40. 3 α,7 α,24-Trihydroxy-5β-cholestanoyl-CoA => Chenodeoxycholoyl-CoA + Water; enzyme: Peroxisomal multifunctional enzyme type 2 (HSD17B4); in Peroxisome
41. Taurine + Chenodeoxycholoyl-CoA => Taurochenodesoxycholic acid; enzyme: Bile acid-CoA:amino acid N-acyltransferase (BAAT)
42. Glycine + Chenodeoxycholoyl-CoA => Chenodeoxycholic acid glycine conjugate + Glycocholic acid; enzyme: Bile acid-CoA:amino acid N-acyltransferase (BAAT)
43. Chenodeoxycholoyl-CoA + Coenzyme A => Chenodeoxycholoyl-CoA + Propionyl-CoA; enzyme: Non-specific lipid-transfer protein (SCP2); EC 2.3.1.176; in Peroxisome
44. 3'-AMP + Choloyl-CoA + Pyrophosphate => Coenzyme A + Cholic acid + Adenosine triphosphate; enzyme: Bile acyl-CoA synthetase (SLC27A5); EC 6.2.1.7
45. Cholic acid + Chenodeoxycholoyl-CoA + Adenosine triphosphate => 3'-AMP + Chenodeoxycholic acid + Pyrophosphate; enzyme: Bile acyl-CoA synthetase (SLC27A5); EC 6.2.1.7
46. 7a-Hydroxy-5b-cholestan-3-one + NADP => NADPH + 7a-Hydroxy-cholestene-3-one; enzyme: 3-oxo-5-beta-steroid 4-dehydrogenase (AKR1D1); EC 1.3.1.3

Linked pathways:
Intestinal Microflora via Lithocholic acid glycine conjugate, Taurochenodesoxycholic acid, Lithocholyltaurine, Chenodeoxycholic acid glycine conjugate, Chenodeoxycholic acid, Lithocholic acid; Intestinal Microflora via Cholic acid, Glycocholic acid, Deoxycholic acid glycine conjugate, Taurocholic acid, Taurodeoxycholic acid, Deoxycholic acid; Steroid Biosynthesis (SMP0000023) via Cholesterol

Proteins:
Peroxisomal acyl-coenzyme A oxidase 2 (ACOX2, Q99424); 25-hydroxycholesterol 7-alpha-hydroxylase (CYP7B1, O75881); 3-oxo-5-beta-steroid 4-dehydrogenase (AKR1D1, P51857); Bile acid-CoA:amino acid N-acyltransferase (BAAT, Q14032); Aldo-keto reductase family 1 member C4 (AKR1C4, P17516); Lysosomal acid lipase/cholesteryl ester hydrolase (LIPA, P38571); Cholesterol 7-alpha-monooxygenase (CYP7A1, P22680); Non-specific lipid-transfer protein (SCP2, P22307); Peroxisomal multifunctional enzyme type 2 (HSD17B4, P51659); 3 beta-hydroxysteroid dehydrogenase type 7 (HSD3B7, Q9H2F3); Cholesterol 24-hydroxylase (CYP46A1, Q9Y6A2); Sterol 26-hydroxylase, mitochondrial (CYP27A1, Q02318); Bile acyl-CoA synthetase (SLC27A5, Q9Y2P5); Cholesterol 25-hydroxylase (CH25H, O95992); 24-hydroxycholesterol 7-alpha-hydroxylase (CYP39A1, Q9NYL5); 7-alpha-hydroxycholest-4-en-3-one 12-alpha-hydroxylase (CYP8B1, Q9UNU6); Alpha-methylacyl-CoA racemase (AMACR, Q9UHK6)

Metabolites:
(24R)-Cholest-5-ene-3-β,7-α,24-triol; 24-Hydroxycholesterol; 25-Hydroxycholesterol; 27-Deoxy-5b-cyprinol; 27-Hydroxycholesterol; 3 α,7 α,24-Trihydroxy-5β-cholestanoyl-CoA; 3 α,7 α,26-Trihydroxy-5β-cholestane; 3 β-Hydroxy-5-cholestenoate; 3'-AMP; 3a,7a,12a,24-Tetrahydroxy-5b-cholestanoyl-CoA; 3a,7a,12a-Trihydroxy-5b-24-oxocholestanoyl-CoA; 3a,7a,12a-Trihydroxy-5b-cholest-24-enoyl-CoA; 3a,7a,12a-Trihydroxy-5b-cholestan-26-al; 3a,7a-Dihydroxy-5b-cholest-24-enoyl-CoA; 3a,7a-Dihydroxy-5b-cholestan-26-al; 3a,7a-Dihydroxy-5b-cholestane; 3a,7a-Dihydroxy-5b-cholestanoyl-CoA; 3α,7α,12α-Trihydroxy-5β-cholestanoic acid; 3α,7α-Dihydroxycoprostanic acid; 3β,7α-Dihydroxy-5-cholestenoate; 5-b-Cholestane-3a ,7a ,12a-triol; 5b-Cyprinol sulfate; 7 α,26-Dihydroxy-4-cholesten-3-one; 7-a,25-Dihydroxycholesterol; 7-a,27-Dihydroxycholesterol; 7a,12a-Dihydroxy-5b-cholestan-3-one; 7a,12a-Dihydroxy-cholestene-3-one; 7a-Hydroxy-5b-cholestan-3-one; 7a-Hydroxy-cholestene-3-one; 7a-Hydroxycholesterol; 7α-Hydroxy-3-oxo-4-cholestenoate; A; AH2; Acceptor; Adenosine diphosphate; Adenosine triphosphate; CE(22:2(13Z,16Z)); Chenodeoxycholic acid; Chenodeoxycholic acid glycine conjugate; Chenodeoxycholoyl-CoA; Cholesterol; Cholic acid; Choloyl-CoA; Coenzyme A; Deoxycholic acid; Deoxycholic acid glycine conjugate; Glycine; Glycocholic acid; Lithocholic acid; Lithocholic acid glycine conjugate; Lithocholyltaurine; NAD; NADH; NADP; NADPH; Oxygen; Palmitic acid; Propionyl-CoA; Pyrophosphate; Reduced acceptor; Taurine; Taurochenodesoxycholic acid; Taurocholic acid; Taurodeoxycholic acid; Water

References:
PMID 7987300, PMID 15181079, PMID 9802883, PMID 23897684, PMID 10842086, PMID 16141072, PMID 15489334, PMID 21183079, PMID 9642112